MNXR151685: dopamine,ascorbate:oxygen oxidoreductase (beta-hydroxylating)

Reaction: 2 monodehydro-L-ascorbate radical + (R)-noradrenaline + H2O = dopamine + 2 L-ascorbate + O2
Mass and charge balanced.
Compounds:
- monodehydro-L-ascorbate radical (MNXM1106976; chebi:59513), C6H6O6, charge -1, SMILES [O]C1=C([O-])C(=O)O[C@@H]1[C@@H](O)CO
- (R)-noradrenaline (MNXM31869; chebi:72587), C8H12NO3, charge 1, SMILES [NH3+]C[C@H](O)C1=CC=C(O)C(O)=C1
- H2O (WATER; mnx:WATER), H2O, charge 0, SMILES [H]O[H]
- dopamine (MNXM205; chebi:59905), C8H12NO2, charge 1, SMILES [NH3+]CCC1=CC=C(O)C(O)=C1
- L-ascorbate (MNXM727871; chebi:38290), C6H7O6, charge -1, SMILES O=C1O[C@H]([C@@H](O)CO)C([O-])=C1O
- O2 (MNXM735438; chebi:15379), O2, charge 0, SMILES O=O
EC numbers: 1.14.17.1 (dopamine beta-monooxygenase)

The same reaction in each source database:
- KEGG R02535 (dopamine,ascorbate:oxygen oxidoreductase (beta-hydroxylating)): Dopamine + 2 Ascorbate + Oxygen <=> L-Noradrenaline + 2 Monodehydroascorbate + H2O
- MetaCyc DOPAMINE-BETA-MONOOXYGENASE-RXN: dopamine + dioxygen + 2 L-ascorbate + 2 H+ => (R)-noradrenaline + 2 monodehydroascorbate radical + H2O
- Rhea 19117: dopamine + 2 L-ascorbate + O2 = (R)-noradrenaline + 2 monodehydro-L-ascorbate radical + H2O
